MNXR206820: reaction in the MetaNetX namespace

Reaction: diphosphate (MNXM11) + R total 2 coenzyme A (MNXM1563868) + AMP (MNXM728294) = R total 2 position (MNXM1563867) + ATP (MNXM3) + CoA (MNXM727276)
Not balanced or not checked.
Compounds:
- diphosphate (MNXM11; chebi:33019), HO7P2, charge -3, SMILES [H]OP(=O)([O-])OP(=O)([O-])[O-]
- R total 2 coenzyme A (MNXM1563868; vmhM:Rtotal2coa), C22H31N7O17P3S*, charge -4, SMILES [*]C(=O)SCCNC(=O)CCNC(=O)[C@H](O)C(C)(C)COP(=O)([O-])OP(=O)([O-])OC[C@H]1O[C@@H](N2C=NC3=C(N)N=CN=C32)[C@H](O)[C@@H]1OP(=O)([O-])[O-]
- AMP (MNXM728294; chebi:456215), C10H12N5O7P, charge -2, SMILES NC1=NC=NC2=C1N=CN2[C@@H]1O[C@H](COP(=O)([O-])[O-])[C@@H](O)[C@H]1O
- R total 2 position (MNXM1563867; vmhM:Rtotal2), CO2*, charge -1, SMILES [*]C(=O)[O-]
- ATP (MNXM3; chebi:30616), C10H12N5O13P3, charge -4, SMILES NC1=NC=NC2=C1N=CN2[C@@H]1O[C@H](COP(=O)([O-])OP(=O)([O-])OP(=O)([O-])[O-])[C@@H](O)[C@H]1O
- CoA (MNXM727276; chebi:57287), C21H32N7O16P3S, charge -4, SMILES CC(C)(COP(=O)([O-])OP(=O)([O-])OC[C@H]1O[C@@H](N2C=NC3=C2N=CN=C3N)[C@H](O)[C@@H]1OP(=O)([O-])[O-])[C@@H](O)C(=O)NCCC(=O)NCCS

The same reaction in each source database:
- VMH R_group_phosphotase_2: ATP + Coenzyme A + R total 2 position => AMP + Diphosphate + R total 2 coenzyme A
